TRNA-queuosine biosynthesis in Proteus mirabilis (strain HI4320)

Class: tRNA modification

Member: S-adenosylmethionine:tRNA ribosyltransferase-isomerase, gene queA (PMI0075), UniProt B4EU12, EC 2.4.99.17
  7-aminomethyl-7-carbaguanosine(34) in tRNA + S-adenosyl-L-methionine = epoxyqueuosine(34) in tRNA + adenine + L-methionine + 2 H(+) [RHEA:32155]
  Location: Cytoplasm
  Function: Transfers and isomerizes the ribose moiety from AdoMet to the 7-aminomethyl group of 7-deazaguanine (preQ1-tRNA) to give epoxyqueuosine (oQ-tRNA).
  Evidence for the pathway: by sequence model
Member: NADPH-dependent 7-cyano-7-deazaguanine reductase, gene queF (PMI2296), UniProt B4F2E4, EC 1.7.1.13
  7-aminomethyl-7-carbaguanine + 2 NADP(+) = 7-cyano-7-carbaguanine + 2 NADPH + 3 H(+) [RHEA:13409]
  Location: Cytoplasm
  Evidence for the pathway: by sequence model
Member: Queuine tRNA-ribosyltransferase, gene tgt (PMI0076), UniProt B4EU13, EC 2.4.2.29
  7-aminomethyl-7-carbaguanine + guanosine(34) in tRNA = 7-aminomethyl-7-carbaguanosine(34) in tRNA + guanine [RHEA:24104]
  Cofactors: Zn(2+)
  Function: Catalyzes the base-exchange of a guanine (G) residue with the queuine precursor 7-aminomethyl-7-deazaguanine (PreQ1) at position 34 (anticodon wobble position) in tRNAs with GU(N) anticodons (tRNA-Asp, -Asn, -His and -Tyr). Catalysis occurs through a double-displacement mechanism. The nucleophile active site attacks the C1' of nucleotide 34 to detach the guanine base from the RNA, forming a covalent enzyme-RNA intermediate. The proton acceptor active site deprotonates the incoming PreQ1, allowing a nucleophilic attack on the C1' of the ribose to form the product. After dissociation, two additional enzymatic reactions on the tRNA convert PreQ1 to queuine (Q), resulting in the hypermodified nucleoside queuosine (7-(((4,5-cis-dihydroxy-2-cyclopenten-1-yl)amino)methyl)-7-deazaguanosine).
  Evidence for the pathway: by sequence model
